Reaction: 2 Reduced glutathione + 15-HPETE <-> H2O + Oxidized glutathione + (15S)-15-Hydroxy-5,8,11-cis-13-trans-eicosatetraenoate (SABIO-RK)